Ortholog: thyroid hormone receptor alpha
KEGG ortholog K05547
Symbol: THRA, NR1A1

## Pathways
  Neuroactive ligand-receptor interaction (map04080)
  Hormone signaling (map04081)
  map04900 (map04900)
  Thyroid hormone signaling pathway (map04919)

## Diseases
  Congenital nongoitrous hypothyroidism (CHNG) (H00250)

## Functional classification
  KEGG Orthology (KO) > Brite Hierarchies > Protein families: genetic information processing > Transcription factors
  KEGG Orthology (KO) > Brite Hierarchies > Protein families: signaling and cellular processes > Nuclear receptors
  Transcription factors > Eukaryotic type > Zinc finger > Cys4 thyroid hormone receptor-like
  Nuclear receptors > 1. Thyroid hormone like > 1A. Thyroid hormone receptor (THR)

## Genes in model organisms
  Homo sapiens (human): THRA
  Mus musculus (house mouse): Thra
  Rattus norvegicus (rat): Thra
  Danio rerio (zebrafish): thraa, thrab

## References
  Essner JJ et al. The zebrafish thyroid hormone receptor alpha 1 is expressed during early embryogenesis and can function in transcriptional repression. Differentiation 62:107-17 (1997) PMID:9447705
  Bassett JH et al. Mechanisms of thyroid hormone receptor-specific nuclear and extra nuclear actions. Mol Cell Endocrinol 213:1-11 (2003) doi:10.1016/j.mce.2003.10.033
